EC 3.1.4.60: pApA phosphodiesterase (BRENDA)

Protein:
- Streptococcus mitis, Streptococcus mitis CCUG 31611 [Rorvik 2020]
- A0A0H2XFX6 (USA300); Staphylococcus aureus [Bowman 2016]
- A0A0H2ZNP2; Streptococcus pneumoniae D39 [Bai 2013]
- BB_0619 (O51564) (enzyme is a DHH-DHHA1 domain protein); Borreliella burgdorferi, Borreliella burgdorferi DSM 4680 [Ye 2014]
- MSMEG_2630 (A0QVM9) (protein contains a DHH-DHHAI domain); Mycolicibacterium smegmatis, Mycolicibacterium smegmatis ATCC 700084 [Tang 2015]

Natural substrates and products:
- 5'-O-phosphonoadenylyl-(3'->5')-adenosine + H2O -> 2 AMP; Mycolicibacterium smegmatis, Mycolicibacterium smegmatis ATCC 700084, Staphylococcus aureus [Tang 2015, Bowman 2016]
- cyclic di-3',5'-adenylate + H2O -> 5'-O-phosphonoadenylyl-(3'->5')-adenosine; Mycolicibacterium smegmatis, Mycolicibacterium smegmatis ATCC 700084 [Tang 2015]

Substrates and products:
- Pde2 directly hydrolyzes c-di-AMP into AMP. Additionally, Pde2 degrades 5'-O-phosphonoadenylyl-(3'->5')-adenosine into AMP. Pde2 prefers substrate 5'-O-phosphonoadenylyl-(3'->5')-adenosine; Streptococcus pneumoniae D39 [Bai 2013]
- Pde2 is capable of hydrolyzing c-di-AMP, but5 preferentially converts linear 5'-phosphadenylyl-adenosine (pApA) to AMP. No substrate: ATP; Staphylococcus aureus, Staphylococcus aureus USA300 [Bowman 2016]
- 5'-O-phosphonoadenylyl-(3'->5')-adenosine + H2O -> 2 AMP; Streptococcus pneumoniae D39, Streptococcus mitis, Streptococcus mitis CCUG 31611 [Bai 2013, Rorvik 2020]
- cyclic di-3',5'-adenylate + H2O -> 5'-O-phosphonoadenylyl-(3'->5')-adenosine; Streptococcus pneumoniae D39 [Bai 2013]
- cyclic-di-3',5'-adenylate + H2O -> 2 AMP; Streptococcus mitis, Streptococcus mitis CCUG 31611 [Rorvik 2020]

Metals and ions:
- Co2+ (Pde is strictly dependent on Co2+, Mn2+, Mg2+ or Fe2+, with maximum activity with Mn2+ as a cofactor); Mycolicibacterium smegmatis [Tang 2015]
- Fe2+ (Pde is strictly dependent on Co2+, Mn2+, Mg2+ or Fe2+, with maximum activity with Mn2+ as a cofactor); Mycolicibacterium smegmatis [Tang 2015]
- Mg2+ (Pde is strictly dependent on Co2+, Mn2+, Mg2+ or Fe2+, with maximum activity with Mn2+ as a cofactor); Mycolicibacterium smegmatis [Tang 2015]
- Mn2+ (Pde is strictly dependent on Co2+, Mn2+, Mg2+ or Fe2+, with maximum activity with Mn2+ as a cofactor); Mycolicibacterium smegmatis [Tang 2015]
- Mn2+ (required); Streptococcus pneumoniae D39 [Bai 2013]

Inhibitors (-):
- ppGpp; Staphylococcus aureus [Bowman 2016]

KM:
- 0.0239 mM for 5'-O-phosphonoadenylyl-(3'->5')-adenosine (pH 7.5, 37°C); Streptococcus pneumoniae D39 [Bai 2013]
- 0.1485 mM for cyclic-di-3',5'-adenylate (pH 8.5, 37°C); Streptococcus mitis [Rorvik 2020]
- 0.877 mM for 5'-O-phosphonoadenylyl-(3'->5')-adenosine (pH 8.5, 37°C); Streptococcus mitis [Rorvik 2020]

kcat:
- 0.078 s-1 for cyclic-di-3',5'-adenylate (pH 8.5, 37°C); Streptococcus mitis [Rorvik 2020]
- 3527 s-1 for 5'-O-phosphonoadenylyl-(3'->5')-adenosine (pH 8.5, 37°C); Streptococcus mitis [Rorvik 2020]

kcat/KM:
- 0.525 mM-1 s-1 for cyclic-di-3',5'-adenylate (pH 8.5, 37°C); Streptococcus mitis [Rorvik 2020]
- 4021 mM-1 s-1 for 5'-O-phosphonoadenylyl-(3'->5')-adenosine (pH 8.5, 37°C); Streptococcus mitis [Rorvik 2020]

Function:
- malfunction (the DELTApde2-mutant grows significantly slower in exponential phase compared to the wild-type and reaches a lower OD in stationary phase. Thes display a reduced rate of glucose metabolism); Streptococcus mitis [Rorvik 2020]
- physiological function (DhhP is essential for Borrelia burgdorferi growth both in vitro and in the mammalian host. The conditional DhhP mutant has a dramatic increase in intracellular c-di-AMP level in comparison to the isogenic wild-type strain. Elevated cellular c-di-AMP in Borrelia burgdorferi does not result in an increased resistance to beta-lactamase antibiotics. The DhhP mutant is defective in induction of the sigmaS factor, RpoS, and the RpoS-dependent outer membrane virulence factor OspC); Borreliella burgdorferi [Ye 2014]
- physiological function (a Pde2 mutant strain displays a growth defect in the early growth phase. The mutant displays an increase in cellular c-di-AMP and 5'-O-phosphonoadenylyl-(3'->5')-adenosine levels and increased oxacillin resistance. A strain producing a high level of c-di-AMP has increased and a stain producing low levels has decreased acid resistance); Staphylococcus aureus [Bowman 2016]
- physiological function (deficiency of Pde significantly enhances intracellular C12-C20 fatty acid accumulation. Superfluous c-di-AMP in Mycobacterium smegmatis may lead to abnormal colonial morphology); Mycolicibacterium smegmatis [Tang 2015]
- physiological function (deletion of either isoform Pde1 or Pde2 results in a moderate increase of the c-di-AMP levels compared with the parental strain. Deletion of both genes results in an up to 4fold increase in c-di-AMP levels compared to that of the parental strain. Both Pde1 and Pde2 play a role in pneumococcal growth. Deletion of either isoform Pde1 or Pde2 reduces the growth rate slightly, and the double mutant synergizes the reduction); Streptococcus pneumoniae D39 [Bai 2013]

Localisation:
- membrane (protein possesses two transmembrane helices); Streptococcus pneumoniae D39 [Bai 2013]

Variants:
- D134a/H135A/H136A (mutation in DHH domain, complete loss of catalytic activity); Mycolicibacterium smegmatis [Tang 2015]
- G313A/G314A/G315A/H316A (mutation in DHHA1 domain, mutant displays residual activity); Mycolicibacterium smegmatis [Tang 2015]

Subunits:
- PdeA is a DHH-DHHA1 domain protein; Borreliella burgdorferi [Ye 2014]
- protein possesses two transmembrane helices, a PAS domain, an atypical GGDEF domain, a DHH domain, and a DHHA1 domain; Streptococcus pneumoniae D39 [Bai 2013]
- dimer; Streptococcus mitis [Rorvik 2020]
- dimer (2 * 35000, calculated from sequence); Streptococcus pneumoniae D39 [Bai 2013]

Molecular weight:
- 92000 Da (gel filtration); Streptococcus mitis [Rorvik 2020]

pH optimum:
- 7.5; Mycolicibacterium smegmatis [Tang 2015]
- 8.5; Streptococcus pneumoniae D39 [Bai 2013]

Temperature optimum:
- 37 °C (assay at); Mycolicibacterium smegmatis [Tang 2015]
- 37-50 °C; Mycolicibacterium smegmatis [Tang 2015]

Cloning:
- expression in Escherichia coli; Streptococcus mitis [Rorvik 2020]

Names used:
- BB0619; Borreliella burgdorferi [Ye 2014]
- Dhhp; Borreliella burgdorferi [Ye 2014]
- MSMEG_2630; Mycolicibacterium smegmatis [Tang 2015]
- PDE; Mycolicibacterium smegmatis [Tang 2015]
- PDE2; Streptococcus pneumoniae D39, Streptococcus mitis [Bai 2013, Rorvik 2020]
- SAUSA300_1650; Staphylococcus aureus [Bowman 2016]
- SPD_1153; Streptococcus pneumoniae D39 [Bai 2013]

References:
[Ye 2014] Ye, M.; Zhang, J.J.; Fang, X.; Lawlis, G.B.; Troxell, B.; Zhou, Y.; Gomelsky, M.; Lou, Y.; Yang, X.F. DhhP, a cyclic di-AMP phosphodiesterase of Borrelia burgdorferi, is essential for cell growth and virulence (2014), Infect. Immun., 82, 1840-1849 .
[Tang 2015] Tang, Q.; Luo, Y.; Zheng, C.; Yin, K.; Ali, M.; Li, X.; He, J. Functional analysis of a c-di-AMP-specific phosphodiesterase MsPDE from Mycobacterium smegmatis (2015), Int. J. Biol. Sci., 11, 813-824.
[Bai 2013] Bai, Y.; Yang, J.; Eisele, L.E.; Underwood, A.J.; Koestler, B.J.; Waters, C.M.; Metzger, D.W.; Bai, G. Two DHH subfamily 1 proteins in Streptococcus pneumoniae possess cyclic di-AMP phosphodiesterase activity and affect bacterial growth and virulence (2013), J. Bacteriol., 195, 5123-5132 .
[Bowman 2016] Bowman, L.; Zeden, M.S.; Schuster, C.F.; Kaever, V.; Gruendling, A. New insights into the cyclic di-adenosine monophosphate (c-di-AMP) degradation pathway and the requirement of the cyclic dinucleotide for acid stress resistance in Staphylococcus aureus (2016), J. Biol. Chem., 291, 26970-26986 .
[Rorvik 2020] Rorvik, G.H.; Liskiewicz, K.A.; Kryuchkov, F.; Naemi, A.O.; Aasheim, H.C.; Petersen, F.C.; Kuentziger, T.M.; Simm, R. Cyclic di-adenosine monophosphate regulates metabolism and growth in the oral commensal Streptococcus mitis (2020), Microorganisms, 8, 1269.